A biosynthetic gene cluster
Organism: Azotobacter vinelandii CA (NCBI taxon 1283330)
Biosynthetic class: other
Locus: CP005094.1, positions 876779-886792
Annotation: completeness unknown, quality questionable.

Genes, in cluster order
- AvCA_09300 (AGK17156.1; 396 aa, - strand): diaminopimelate decarboxylase. predicted role: biosynthetic, additional; domains Orn_DAP_Arg_deC, Orn_Arg_deC_N
- AvCA_09310 (AGK17155.1; 586 aa, - strand): siderophore biosynthesis protein, IucA/IucC family. predicted role: biosynthetic; domains IucA_IucC
- AvCA_09320 (AGK17154.1; 379 aa, - strand): transporter, MFS superfamily
- AvCA_09330 (AGK17153.1; 592 aa, - strand): siderophore biosynthesis protein, IucA/IucC family. predicted role: biosynthetic; domains IucA_IucC
- AvCA_09340 (AGK17152.1; 399 aa, - strand): hypothetical protein
- AvCA_09350 (AGK17151.1; 704 aa, - strand): TonB-dependent siderophore receptor. predicted role: transport
- AvCA_09360 (AGK17150.1; 258 aa, - strand): 2,4-dihydroxyhept-2-ene-1,7-dioic acid aldolase, HpcH/HpaI family

References: PMID 26452553, doi:10.1021/ic9016883

This cluster makes vibrioferrin (MIBiG BGC0002527).

Compounds
- vibrioferrin: SMILES C[C@@H](C(=O)NCCOC(=O)C[C@](CC(=O)O)(C(=O)O)O)N1C(=O)CCC1(C(=O)O)O; bioactivity: siderophore; database ids npatlas:NPA024673